EGF domain-specific O-GlcNAc transferase
KEGG ortholog K18134
Symbol: EOGT
EC: 2.4.1.255

Reactions catalysed
  UDP-N-acetyl-D-glucosamine + [Protein]-L-serine <=> UDP + G12573 (R09304)
  UDP-N-acetyl-alpha-D-glucosamine + [Protein]-L-serine <=> UDP + [Protein]-3-O-(N-acetyl-D-glucosaminyl)-L-serine (R09676)

Pathways
  Other types of O-glycan biosynthesis (map00514)

Diseases
  Adams-Oliver syndrome (H01413)

Functional classification
  KEGG Orthology (KO) > Brite Hierarchies > Protein families: metabolism > Glycosyltransferases
  Enzymes > 2. Transferases > 2.4  Glycosyltransferases > 2.4.1  Hexosyltransferases > 2.4.1.255  protein O-GlcNAc transferase
  Glycosyltransferases > O-Glycan biosynthesis > O-linked GlcNAc type
  Glycosyltransferase reactions [br08203.html] > N-Acetylglucosaminyltransferase reactions

Genes in model organisms
  Homo sapiens (human): EOGT
  Mus musculus (house mouse): Eogt
  Drosophila melanogaster (fruit fly): Eogt
  Caenorhabditis elegans (nematode): H12D21.10
  Rattus norvegicus (rat): Eogt
  Danio rerio (zebrafish): eogt

Cross-references
  GO: 0097363
  CAZy: GT61

References
  Sakaidani Y et al. O-linked-N-acetylglucosamine on extracellular protein domains mediates epithelial cell-matrix interactions. Nat Commun 2:583 (2011) doi:10.1038/ncomms1591
